Curated chemical-gene interactions, Comparative Toxicogenomics Database
Organism: Homo sapiens

Interactions in context:
- the compound inhibits the reaction [Lipopolysaccharides results in increased expression of COL1A2 mRNA] (PMID 34152691)
- the compound promotes the reaction [pyrrolidine dithiocarbamic acid inhibits the reaction [Lipopolysaccharides results in increased expression of COL1A2 mRNA]] (PMID 34152691)
- pyrrolidine dithiocarbamic acid promotes the reaction [the compound inhibits the reaction [Lipopolysaccharides results in increased expression of COL1A2 mRNA]] (PMID 34152691)
- the compound inhibits the reaction [Lipopolysaccharides results in increased expression of CXCL8 mRNA] (PMID 34152691)
- the compound inhibits the reaction [Lipopolysaccharides results in increased secretion of CXCL8 protein] (PMID 34152691)
- the compound promotes the reaction [pyrrolidine dithiocarbamic acid inhibits the reaction [Lipopolysaccharides results in increased expression of CXCL8 mRNA]] (PMID 34152691)
- the compound promotes the reaction [pyrrolidine dithiocarbamic acid inhibits the reaction [Lipopolysaccharides results in increased secretion of CXCL8 protein]] (PMID 34152691)
- pyrrolidine dithiocarbamic acid promotes the reaction [the compound inhibits the reaction [Lipopolysaccharides results in increased expression of CXCL8 mRNA]] (PMID 34152691)
- pyrrolidine dithiocarbamic acid promotes the reaction [the compound inhibits the reaction [Lipopolysaccharides results in increased secretion of CXCL8 protein]] (PMID 34152691)
- the compound inhibits the reaction [Lipopolysaccharides results in increased expression of FN1 mRNA] (PMID 34152691)
- the compound inhibits the reaction [Lipopolysaccharides results in increased expression of FN1 protein] (PMID 34152691)
- the compound promotes the reaction [pyrrolidine dithiocarbamic acid inhibits the reaction [Lipopolysaccharides results in increased expression of FN1 mRNA]] (PMID 34152691)
- the compound promotes the reaction [pyrrolidine dithiocarbamic acid inhibits the reaction [Lipopolysaccharides results in increased expression of FN1 protein]] (PMID 34152691)
- pyrrolidine dithiocarbamic acid promotes the reaction [the compound inhibits the reaction [Lipopolysaccharides results in increased expression of FN1 mRNA]] (PMID 34152691)
- pyrrolidine dithiocarbamic acid promotes the reaction [the compound inhibits the reaction [Lipopolysaccharides results in increased expression of FN1 protein]] (PMID 34152691)
- the compound inhibits the reaction [Lipopolysaccharides results in increased phosphorylation of IKBKB protein] (PMID 34152691)
- the compound inhibits the reaction [Lipopolysaccharides results in increased expression of IL6 mRNA] (PMID 34152691)
- the compound inhibits the reaction [Lipopolysaccharides results in increased secretion of IL6 protein] (PMID 34152691)
- the compound promotes the reaction [pyrrolidine dithiocarbamic acid inhibits the reaction [Lipopolysaccharides results in increased expression of IL6 mRNA]] (PMID 34152691)
- the compound promotes the reaction [pyrrolidine dithiocarbamic acid inhibits the reaction [Lipopolysaccharides results in increased secretion of IL6 protein]] (PMID 34152691)
- pyrrolidine dithiocarbamic acid promotes the reaction [the compound inhibits the reaction [Lipopolysaccharides results in increased expression of IL6 mRNA]] (PMID 34152691)
- pyrrolidine dithiocarbamic acid promotes the reaction [the compound inhibits the reaction [Lipopolysaccharides results in increased secretion of IL6 protein]] (PMID 34152691)
- the compound inhibits the reaction [Lipopolysaccharides results in increased expression of MUC5AC mRNA] (PMID 34152691)
- the compound inhibits the reaction [Lipopolysaccharides results in increased secretion of MUC5AC protein] (PMID 34152691)
- the compound promotes the reaction [pyrrolidine dithiocarbamic acid inhibits the reaction [Lipopolysaccharides results in increased expression of MUC5AC mRNA]] (PMID 34152691)
- the compound promotes the reaction [pyrrolidine dithiocarbamic acid inhibits the reaction [Lipopolysaccharides results in increased secretion of MUC5AC protein]] (PMID 34152691)
- pyrrolidine dithiocarbamic acid promotes the reaction [the compound inhibits the reaction [Lipopolysaccharides results in increased expression of MUC5AC mRNA]] (PMID 34152691)
- pyrrolidine dithiocarbamic acid promotes the reaction [the compound inhibits the reaction [Lipopolysaccharides results in increased secretion of MUC5AC protein]] (PMID 34152691)
- the compound inhibits the reaction [Lipopolysaccharides results in increased phosphorylation of NFKBIA protein] (PMID 34152691)
- the compound inhibits the reaction [Lipopolysaccharides results in increased phosphorylation of and affects the localization of RELA protein] (PMID 34152691)

Compound: atractylodin (MeSH C106914)
